EC 2.4.1.75: UDP-galacturonosyltransferase (BRENDA)
Class: Transferases > Glycosyltransferases > Hexosyltransferases
deleted, insufficient evidence to conclude that this is a different enzyme from EC 2.4.1.43, polygalacturonate 4-alpha-galacturonosyltransferase.